Betaine biosynthesis via choline pathway in Brucella abortus biovar 1 (strain 9-941)

Class: Amine and polyamine biosynthesis

Regulator: HTH-type transcriptional regulator BetI, gene betI (BruAb1_0576), UniProt Q57EH9
  Function: Repressor involved in the biosynthesis of the osmoprotectant glycine betaine. It represses transcription of the choline transporter BetT and the genes of BetAB involved in the synthesis of glycine betaine (By similarity).

Sub-pathway: betaine from betaine aldehyde
Step 1 of 1: Betaine aldehyde dehydrogenase, gene betB (BruAb1_0574), UniProt Q57EI0, EC 1.2.1.8
  betaine aldehyde + NAD(+) + H2O => glycine betaine + NADH + 2 H(+) [RHEA:15305]
  Cofactors: K(+)
  Function: Involved in the biosynthesis of the osmoprotectant glycine betaine. Catalyzes the irreversible oxidation of betaine aldehyde to the corresponding acid.
  Evidence for the pathway: by sequence model
